Reaction: ATP + L-Proline + tRNA(Pro) <-> Diphosphate + AMP + L-Prolyl-tRNA(Pro) (SABIO-RK)

Aquifex aeolicus: proline---tRNA ligase (EC 6.1.1.15), proS (O66690). Source: Cysteine activation is an inherent in vitro property of prolyl-tRNA synthetases (PMID 12130657).
  ATP + tRNA(Pro) + L-Proline => AMP + L-Prolyl-tRNA(Pro) + Diphosphate; rate law Michaelis-Menten; recombinant; pH 7.2, 60 °C; kcat 15 s^-1, concentration(ATP) 0.002 M, concentration(L-Proline) 5e-06 to 0.0005 M, concentration(tRNA(Pro)) 1 mg/ml, concentration(unknown compound) 2e-09 to 1e-08 M, Km(L-Proline) 6e-05 M, kcat/Km(L-Proline) 2.5e+05 M^-1 s^-1
Borrelia burgdorferi: proline---tRNA ligase (EC 6.1.1.15), proS (O51363). Source: Cysteine activation is an inherent in vitro property of prolyl-tRNA synthetases (PMID 12130657).
  L-Proline + ATP + tRNA(Pro) => L-Prolyl-tRNA(Pro) + Diphosphate + AMP; rate law Michaelis-Menten; recombinant; pH 7.2, 37 °C; concentration(unknown compound) 2e-09 to 1e-08 M, kcat/Km(L-Proline) 3.4e+04 M^-1 s^-1, concentration(ATP) 0.002 M, concentration(L-Proline) 5e-06 to 0.0005 M, Km(L-Proline) 0.00017 M, kcat 5.8 s^-1, concentration(tRNA(Pro)) 1 mg/ml
Clostridium sticklandii: proline---tRNA ligase (EC 6.1.1.15), proS (Q9L4Q8). Source: Cysteine activation is an inherent in vitro property of prolyl-tRNA synthetases (PMID 12130657).
  L-Proline + ATP + tRNA(Pro) => L-Prolyl-tRNA(Pro) + AMP + Diphosphate; rate law Michaelis-Menten; recombinant; pH 7.2, 37 °C; concentration(unknown compound) 2e-09 to 1e-08 M, concentration(L-Proline) 5e-06 to 0.0005 M, kcat/Km(L-Proline) 1.2e+06 M^-1 s^-1, concentration(ATP) 0.002 M, Km(L-Proline) 5e-05 M, kcat 60 s^-1, concentration(tRNA(Pro)) 1 mg/ml
Cytophaga hutchinsonii: proline---tRNA ligase (EC 6.1.1.15), proS (Q11Q45). Source: Cysteine activation is an inherent in vitro property of prolyl-tRNA synthetases (PMID 12130657).
  L-Proline + tRNA(Pro) + ATP => AMP + L-Prolyl-tRNA(Pro) + Diphosphate; rate law Michaelis-Menten; recombinant; pH 7.2, 37 °C; kcat/Km(L-Proline) 2.38e+05 M^-1 s^-1, concentration(L-Proline) 5e-06 to 0.0005 M, concentration(ATP) 0.002 M, Km(L-Proline) 8e-05 M, concentration(unknown compound) 2e-09 to 1e-08 M, kcat 19 s^-1, concentration(tRNA(Pro)) 1 mg/ml
Deinococcus radiodurans: proline---tRNA ligase (EC 6.1.1.15), proS (Q9RUW4). Source: Cysteine activation is an inherent in vitro property of prolyl-tRNA synthetases (PMID 12130657).
  ATP + L-Proline + tRNA(Pro) => AMP + Diphosphate + L-Prolyl-tRNA(Pro); rate law Michaelis-Menten; recombinant; pH 7.2, 37 °C; kcat/Km(L-Proline) 2e+05 M^-1 s^-1, concentration(tRNA(Pro)) 1 mg/ml, Km(L-Proline) 0.00016 M, concentration(unknown compound) 2e-09 to 1e-08 M, kcat 32 s^-1, concentration(ATP) 0.002 M, concentration(L-Proline) 5e-06 to 0.0005 M
Escherichia coli: proline---tRNA ligase (EC 6.1.1.15), proS (P16659). Source: Cysteine activation is an inherent in vitro property of prolyl-tRNA synthetases (PMID 12130657).
  L-Proline + tRNA(Pro) + ATP => AMP + L-Prolyl-tRNA(Pro) + Diphosphate; rate law Michaelis-Menten; recombinant; pH 7.2, 37 °C; concentration(ATP) 0.002 M, concentration(L-Proline) 5e-06 to 0.0005 M, concentration(tRNA(Pro)) 1 mg/ml, kcat 14 s^-1, concentration(unknown compound) 2e-09 to 1e-08 M, Km(L-Proline) 0.00029 M, kcat/Km(L-Proline) 4.8e+04 M^-1 s^-1
Magnetospirillum magnetotacticum: proline---tRNA ligase (EC 6.1.1.15). Source: Cysteine activation is an inherent in vitro property of prolyl-tRNA synthetases (PMID 12130657).
  ATP + L-Proline + tRNA(Pro) => AMP + L-Prolyl-tRNA(Pro) + Diphosphate; rate law Michaelis-Menten; pH 7.2, 37 °C; concentration(unknown compound) 2e-09 to 1e-08 M, concentration(tRNA(Pro)) 1 mg/ml, kcat/Km(L-Proline) 2.5e+05 M^-1 s^-1, kcat 35 s^-1, concentration(L-Proline) 5e-06 to 0.0005 M, Km(L-Proline) 0.00014 M, concentration(ATP) 0.002 M
Methanocaldococcus jannaschii: proline---tRNA ligase (EC 6.1.1.15), proS (Q58635). Source: Cysteine activation is an inherent in vitro property of prolyl-tRNA synthetases (PMID 12130657).
  L-Proline + tRNA(Pro) + ATP => L-Prolyl-tRNA(Pro) + AMP + Diphosphate; rate law Michaelis-Menten; recombinant; pH 7.2, 60 °C; concentration(L-Proline) 5e-06 to 0.0005 M, concentration(unknown compound) 2e-09 to 1e-08 M, kcat/Km(L-Proline) 2.25e+05 M^-1 s^-1, concentration(ATP) 0.002 M, kcat 63 s^-1, Km(L-Proline) 0.00028 M, concentration(tRNA(Pro)) 1 mg/ml
Methanothermobacter thermautotrophicus: proline---tRNA ligase (EC 6.1.1.15), proS (O26708). Source: Cysteine activation is an inherent in vitro property of prolyl-tRNA synthetases (PMID 12130657).
  tRNA(Pro) + L-Proline + ATP => AMP + Diphosphate + L-Prolyl-tRNA(Pro); rate law Michaelis-Menten; recombinant; pH 7.2, 60 °C; concentration(L-Proline) 5e-06 to 0.0005 M, kcat 3.4 s^-1, concentration(unknown compound) 2e-09 to 1e-08 M, concentration(ATP) 0.002 M, Km(L-Proline) 0.00026 M, concentration(tRNA(Pro)) 1 mg/ml, kcat/Km(L-Proline) 1.3e+04 M^-1 s^-1
Methanothermobacter thermautotrophicus: proline---tRNA ligase (EC 6.1.1.15), proS (O26708). Source: Association between Archaeal prolyl- and leucyl-tRNA synthetases enhances tRNA(Pro) aminoacylation (PMID 15917221).
  L-Proline + ATP + tRNA(Pro) => L-Prolyl-tRNA(Pro) + AMP + Diphosphate; recombinant; pH 7.5, 50 °C; concentration(ATP) 0.005 M, Km(tRNA(Pro)) 4.1e-06 ± 9e-07 M, concentration(unknown compound) 4e-08 M, concentration(tRNA(Pro)) 8.2e-07 to 2.05e-05 M, kcat 1.8 ± 0.2 s^-1
  ATP + L-Proline + tRNA(Pro) => Diphosphate + AMP + L-Prolyl-tRNA(Pro); activated by Bovine serum albumin; recombinant; pH 7.5, 50 °C; concentration(ATP) 0.005 M, concentration(tRNA(Pro)) 4.8e-07 to 1.2e-05 M, concentration(unknown compound) 4e-08 M, Km(L-Proline) 6.7e-05 ± 1e-05 M, kcat 2.9 ± 0.1 s^-1, Km(tRNA(Pro)) 2.4e-06 ± 4e-07 M, concentration(L-Proline) 1.3e-05 to 0.000335 M, concentration(Bovine serum albumin) 4e-07 M
Methanothermobacter thermautotrophicus: proline---tRNA ligase (EC 6.1.1.15), proS (O26708), leuS (O27552). Source: Association between Archaeal prolyl- and leucyl-tRNA synthetases enhances tRNA(Pro) aminoacylation (PMID 15917221).
  tRNA(Pro) + L-Proline + ATP => Diphosphate + AMP + L-Prolyl-tRNA(Pro); recombinant; pH 7.5, 50 °C; concentration(unknown compound) 4.4e-07 M, concentration(ATP) 0.005 M, Km(tRNA(Pro)) 2.2e-06 ± 6e-07 M, concentration(tRNA(Pro)) 4.4e-07 to 1.1e-05 M, kcat 5.1 ± 0.4 s^-1
  tRNA(Pro) + ATP + L-Proline => AMP + Diphosphate + L-Prolyl-tRNA(Pro); activated by Bovine serum albumin; recombinant; pH 7.5, 50 °C; concentration(unknown compound) 4.4e-07 M, concentration(Bovine serum albumin) 4e-07 M, concentration(L-Proline) 1.2e-05 to 0.000305 M, concentration(tRNA(Pro)) 2.8e-07 to 7e-06 M, concentration(ATP) 0.005 M, Km(tRNA(Pro)) 1.4e-06 ± 1e-07 M, kcat 6.9 ± 0.2 s^-1, Km(L-Proline) 6.1e-05 ± 1.7e-05 M
Novosphingobium aromaticivorans: proline---tRNA ligase (EC 6.1.1.15), proS (Q2G6Y3). Source: Cysteine activation is an inherent in vitro property of prolyl-tRNA synthetases (PMID 12130657).
  ATP + tRNA(Pro) + L-Proline => Diphosphate + L-Prolyl-tRNA(Pro) + AMP; rate law Michaelis-Menten; recombinant; pH 7.2, 37 °C; concentration(unknown compound) 2e-09 to 1e-08 M, concentration(ATP) 0.002 M, Km(L-Proline) 0.00014 M, concentration(tRNA(Pro)) 1 mg/ml, kcat/Km(L-Proline) 1.86e+05 M^-1 s^-1, concentration(L-Proline) 5e-06 to 0.0005 M, kcat 26 s^-1
Rhodopseudomonas palustris: proline---tRNA ligase (EC 6.1.1.15), proS (Q6N5P6). Source: Cysteine activation is an inherent in vitro property of prolyl-tRNA synthetases (PMID 12130657).
  tRNA(Pro) + L-Proline + ATP => AMP + Diphosphate + L-Prolyl-tRNA(Pro); rate law Michaelis-Menten; recombinant; pH 7.2, 37 °C; concentration(tRNA(Pro)) 1 mg/ml, concentration(unknown compound) 2e-09 to 1e-08 M, Km(L-Proline) 0.00028 M, kcat/Km(L-Proline) 5e+04 M^-1 s^-1, kcat 14 s^-1, concentration(L-Proline) 5e-06 to 0.0005 M, concentration(ATP) 0.002 M
Saccharomyces cerevisiae: proline---tRNA ligase (EC 6.1.1.15), AIM10 (P39965), YHR020W (P38708). Source: Cysteine activation is an inherent in vitro property of prolyl-tRNA synthetases (PMID 12130657).
  ATP + tRNA(Pro) + L-Proline => L-Prolyl-tRNA(Pro) + Diphosphate + AMP; rate law Michaelis-Menten; recombinant; pH 7.2, 37 °C; concentration(tRNA(Pro)) 1 mg/ml, concentration(L-Proline) 5e-06 to 0.0005 M, Km(L-Proline) 0.00011 M, concentration(unknown compound) 2e-09 to 1e-08 M, kcat/Km(L-Proline) 5.1e+04 M^-1 s^-1, kcat 5.6 s^-1, concentration(ATP) 0.002 M
Thermus thermophilus: proline---tRNA ligase (EC 6.1.1.15), proS (Q5SM28). Source: Cysteine activation is an inherent in vitro property of prolyl-tRNA synthetases (PMID 12130657).
  ATP + tRNA(Pro) + L-Proline => Diphosphate + AMP + L-Prolyl-tRNA(Pro); rate law Michaelis-Menten; recombinant; pH 7.2, 60 °C; concentration(L-Proline) 5e-06 to 0.0005 M, Km(L-Proline) 0.00015 M, kcat/Km(L-Proline) 2.33e+05 M^-1 s^-1, concentration(unknown compound) 2e-09 to 1e-08 M, concentration(ATP) 0.002 M, concentration(tRNA(Pro)) 1 mg/ml, kcat 35 s^-1